Simplified overview of the signaling pathways in the target cells presented in this review that are relevant for the development of a pharmacological therapy rationale
Ischemia/Reperfusion Injury Revisited: An Overview of the Latest Pharmacological Strategies. Ricardo O. S. Soares, et al. Int J Mol Sci. 2019 Oct;20(20):5034. PMC6834141, F2

Simplified overview of the signaling pathways in the target cells presented in this review that are relevant for the development of a pharmacological therapy rationale. Systemic modulators were excluded from the figure. The RISK pathway (in green) is commonly activated via G-protein coupled receptors by opioids, bradykinin, and adenosine or the receptor tyrosine kinase, by erythropoietin, cytokines, insulin or insulin-like growth factor-1. The cGMP/PKG pathway (in green) receives external stimuli through the activation of the natriuretic peptide receptor, by natriuretic peptides A and B (ANP, BNP). The SAFE pathway is engaged via the glycoprotein 130 receptor or TNF-α receptor type 2 by IL-6, IL-11, leukemia inhibitory factor (LIF) or TNF-a. A fourth pathway, the TNF- α receptor type-1 is the only of deleterious character depicted in this figure. The xanthine-oxidase (XO) and sarco/endoplasmic reticulum Ca2+-ATPase (SERCA) pathways are shown only in order to highlight their targets. Pointed arrows mean stimulation, blunt arrows mean inhibition.

Text mining of the figure suggests these Homo sapiens genes: LIF, IGF1, FADD, STAT3, CCND1
